oxantel pamoate
Homo sapiens, Comparative Toxicogenomics Database, MeSH C037225

Interactions in context:
- oxantel pamoate binds to and results in increased activity of GPR35 protein (PMID 20826425, 20919992)
